Kinetic measurements of one enzymatic reaction
Escherichia coli: acid phosphatase (EC 3.1.3.2).
  forward direction; rate law Michaelis-Menten; recombinant; pH 6, 37 °C; kcat/Km(2'-Deoxyuridine 3'-phosphate) 3.2e+07 M^-1 s^-1, concentration(unknown compound) 1.42e-08 M, Km(2'-Deoxyuridine 3'-phosphate) 9e-07 M, kcat 29 s^-1

Reaction: H2O + 2'-Deoxyuridine 3'-phosphate <-> Phosphate + 2'-Deoxyuridine (SABIO-RK)